Organism: Homo sapiens

Regulation collected from pathway and interaction resources:
1. AR (Androgen receptor) regulates transcription of [this gene product] [HTRIdb; PMID 20610535]
2. Binding partners, no direction known: CHMP6 [HINT, HPRD; PMID 14505570, 33961781]; RPS27A [DIP, Lit-BM-17; PMID 17057716]; SNF8 [HINT, HPRD, HuRI, IntAct, Lit-BM-17, Wang; PMID 14505570, 16371348, 16973552, 18539118, 33961781, 35271311, 11278625, 32296183, 17010938]; TSG101 [HINT, HPRD, Lit-BM-17; PMID 14505570, 16973552, 27764233]; UBA52 [DIP, Lit-BM-17; PMID 17057716]; UBB [DIP, Lit-BM-17; PMID 17057716]; UBC [DIP, HINT, Lit-BM-17; PMID 17057716, 16973552]; VPS25 [HINT, HPRD, HuRI, IntAct, Lit-BM-17; PMID 11278625, 14505570, 16371348, 16973552, 18539118, 33961781, 35271311, 32296183, 17010938]; VPS28 [BioGRID, Lit-BM-17; PMID 17215868, 18539118]

Intercellular roles and location: intracellular

Target: VPS36
Identifier: Q86VN1
Protein name: Vacuolar protein-sorting-associated protein 36